IMR32
Organism: Homo sapiens
Source: CSPA celltype, cell type

Members (337):
1. ABCA2, ABCB1, ACP2, ADAM10, ADAM17, ADAM22, ADCY3, ADCY9, ADGRA2, ADGRA3, ADGRL2, ADRA2C, ALCAM, AMIGO1, ANO6, APLP2, APMAP, ASAH1, ATG9A, ATP1B1, ATP1B3, ATP6AP1, ATP6V0A1, ATP6V0A2, ATRAID, ATRN, B3GNT2, B4GALT3, BCAM, BIRC6, BMPR2, BSCL2, BSG, BTN2A1, C1orf159, CACNA2D1, CADM1, CALU, CD109, CD200, CD276, CD44, CD46, CD47, CD58, CD59, CD63, CDH2, CDSN, CELSR1
2. CEMIP2, CHGA, CHRNA3, CHST12, CLDND1, CLN3, CLPTM1, CLTC, CLU, CNNM2, CNNM4, CNTFR, CNTN1, CNTNAP1, COL2A1, COLEC12, COLGALT1, CPD, CRB2, CSPG4, CTSC, CTSD, CTSL, DBH, DCBLD1, DCBLD2, DSG2, ECE1, EEF1A1, EFCAB14, EFNA5, EFNB1, EFNB3, EGFR, ELAPOR2, ELFN1, ELOVL4, EMB, EMC1, EMILIN1, EMP3, EPHB2, FAM174B, FAM234A, FAM234B, FAT1, FGFRL1, FKBP10, FN1, GAA
3. GAPDH, GBA1, GFRA2, GLB1, GLCE, GLG1, GOLIM4, GOLM1, GOLM2, GPC1, GPM6B, GPR107, GPR155, GXYLT1, HEG1, HGSNAT, HPX, HS2ST1, HS6ST1, HSP90B1, HYOU1, ICAM1, ICAM5, IGDCC4, IGF1R, IGF2R, IGSF1, IGSF3, IGSF8, IL13RA1, IL1R2, IL6ST, INHBE, INSR, ITFG1, ITGA1, ITGA2, ITGA3, ITGA4, ITGA6, ITGA7, ITGAV, ITGB1, JAM2, JAM3, KCNH2, KIAA1549, L1CAM, LAMA1, LAMB1
4. LAMC1, LAMP1, LAMP2, LDLR, LGALS3BP, LIFR, LMAN2, LMBRD1, LNPEP, LRP1, LRRC4B, LRRC8A, LRRC8B, LSAMP, M6PR, MBTPS2, MCOLN1, MERTK, METTL9, MFAP4, MFGE8, MFSD4B, MFSD8, MGAT4B, MGAT5, MIA3, MME, MPZL1, MRC2, MUC16, NAGPA, NCAM1, NCR3LG1, NCSTN, NECTIN1, NECTIN3, NEMP1, NEO1, NLGN1, NLGN2, NLGN4X, NPC1, NPTN, NRCAM, NT5E, NTRK3, NUP210, OLFM1, P3H4, P4HA1
5. PACC1, PCDHGB1, PCDHGC3, PCYOX1, PDE4B, PFN1, PIGS, PIGT, PLD3, PLOD1, PLOD2, PLOD3, PLTP, PLXNA1, PLXNB1, PLXNB2, PLXNC1, PODXL, PODXL2, POGLUT3, POMT1, POMT2, PPIAL4C, PPIAL4G, PRKCSH, PROCR, PTCH1, PTGFRN, PTK7, PTPRF, PTPRG, PTPRJ, PVR, RCN1, RET, RPL27A, RPL32, RPN1, RPN2, RSL1D1, RTN4, RTN4R, RYR3, S1PR2, SCAP, SCARA3, SCARB1, SCARB2, SDK1, SDK2
6. SEL1L, SEMA4C, SEMA4D, SEMA4F, SEZ6L2, SGCB, SIRPA, SLC11A2, SLC12A2, SLC12A9, SLC15A4, SLC19A1, SLC19A2, SLC1A4, SLC1A5, SLC22A4, SLC26A2, SLC26A6, SLC29A1, SLC2A1, SLC2A13, SLC2A4, SLC2A5, SLC36A4, SLC38A1, SLC38A9, SLC39A10, SLC39A14, SLC39A6, SLC3A2, SLC44A2, SLC46A1, SLC4A7, SLC6A15, SLC6A2, SLC6A8, SLC7A1, SLC7A2, SLCO4A1, SLITRK6, SMO, SORL1, SORT1, SPPL2B, SSR2, STIM1, STT3A, STT3B, SUMF1, SUN2
7. SV2A, SYPL1, TFRC, THBS1, THY1, TIMP1, TM2D3, TM9SF3, TMED4, TMED9, TMEFF1, TMEM106B, TMEM181, TMEM245, TMEM248, TMEM259, TMEM30A, TMEM63C, TMEM87A, TMEM9, TMEM94, TNC, TOR1AIP2, TOR3A, TPBG, TSPAN13, TSPAN15, TSPAN18, TSPAN3, TTYH2, TTYH3, TXNDC15, TYRO3, UNC5A, UNC5B, UQCRC2, YBX1